EC 2.1.1.176: 16S rRNA (cytosine967-C5)-methyltransferase (BRENDA)
Reaction: S-adenosyl-L-methionine + cytosine967 in 16S rRNA = S-adenosyl-L-homocysteine + 5-methylcytosine967 in 16S rRNA
Class: Transferases > Transferring one-carbon groups > Methyltransferases
Synonyms: 16S rRNA m5C967 methyltransferase, 16S rRNA methyltransferase, fma, fmu, Fmu/RsmB/RrmB, Fmu/RsmB/RrmB rRNA cytosine 5-methyltransferase, m5C methyltransferase Fmu, PH0851, RNA:m5C MTase, rsmB

Tscherne, J.S.; Nurse, K.; Popienick, P.; Michel, H.; Sochacki, M.; Ofengand, J. Purification, cloning, and characterization of the 16S RNA m5C967 methyltransferase from Escherichia coli (1999), Biochemistry, 38, 1884-1892.
Organisms: Escherichia coli
Protein: rsmB (P36929)
Natural substrates and products: S-adenosyl-L-methionine + cytosine967 in 16S rRNA -> S-adenosyl-L-homocysteine + 5-methylcytosine967 in 16S rRNA
Substrates and products: S-adenosyl-L-methionine + cytosine967 in 16S rRNA -> S-adenosyl-L-homocysteine + 5-methylcytosine967 in 16S rRNA (the recombinant protein exhibits the same specificity as the native enzyme. It forms only m5C and only at position 967. C1407, which is also 5-methylcytosine in natural 16S RNA, is not methylated. In vitro, the enzyme only recognizes free 16S RNA. 30S ribosomal subunits are not a substrate)
Cofactors: S-adenosyl-L-methionine
Metals and ions: no requirement for added Mg2+, suggesting that extensive secondary or tertiary structure in the RNA substrate may not be a requirement for recognition
pH optimum: 7.5 (assay at)
Temperature optimum: 37 °C (assay at)
Names used: rsmB

Gu, X.R.; Gustafsson, C.; Ku, J.; Yu, M.; Santi, D.V. Identification of the 16S rRNA m5C967 methyltransferase from Escherichia coli (1999), Biochemistry, 38, 4053-4057.
Organisms: Escherichia coli
Protein: rsmB (P36929)
Natural substrates and products: S-adenosyl-L-methionine + cytosine967 in 16S rRNA -> S-adenosyl-L-homocysteine + 5-methylcytosine967 in 16S rRNA
KM: 0.00067 mM for cytosine967 in 16S rRNA (pH 7.5, 37°C)
kcat: 0.012 s-1 for cytosine967 in 16S rRNA (pH 7.5, 37°C)
kcat/KM: 0.0558 mM-1 s-1 for cytosine967 in 16S rRNA (pH 7.5, 37°C)
Subunits: x * 47000, SDS-PAGE; x * 47140, calculated from sequence
Molecular weight: 47000 Da (x * 47000, SDS-PAGE); 47140 Da (x * 47140, calculated from sequence)
pH optimum: 7.5 (assay at)
Temperature optimum: 37 °C (assay at)
Names used: 16S rRNA m5C967 methyltransferase; fmu

Foster, P.G.; Nunes, C.R.; Greene, P.; Moustakas, D.; Stroud, R.M. The first structure of an RNA m5C methyltransferase, Fmu, provides insight into catalytic mechanism and specific binding of RNA substrate (2003), Structure, 11, 1609-1620.
Organisms: Escherichia coli
Protein: rsmB (P36929)
Reaction and mechanism: S-adenosyl-L-methionine + cytosine967 in 16S rRNA = S-adenosyl-L-homocysteine + 5-methylcytosine967 in 16S rRNA (a model for the reaction mechanism is proposed)
Substrates and products: S-adenosyl-L-methionine + cytosine967 in 16S rRNA -> S-adenosyl-L-homocysteine + 5-methylcytosine967 in 16S rRNA
Crystal structure: hanging-drop vapor diffusion method, crystal structure of Escherichia coli Fmu, determined at 1.65 A resolution for the apoenzyme and 2.1 A resolution in complex with S-adenosyl-L-methionine
Names used: fma; m5C methyltransferase Fmu

Hikida, Y.; Kuratani, M.; Bessho, Y.; Sekine, S.I.; Yokoyama, S. Structure of an archaeal homologue of the bacterial Fmu/RsmB/RrmB rRNA cytosine 5-methyltransferase (2010), Acta Crystallogr. Sect. D, 66, 1301-1307.
Organisms: Escherichia coli, Pyrococcus horikoshii
Protein: gene rsmB or rrmB, formerly fmu [Escherichia coli]; PH0851 (O58581) [Pyrococcus horikoshii]
Natural substrates and products: S-adenosyl-L-methionine + cytosine967 in 16S rRNA -> S-adenosyl-L-homocysteine + 5-methylcytosine967 in 16S rRNA [Escherichia coli, Pyrococcus horikoshii]
Cofactors: S-adenosyl-L-methionine (dependent on) [Escherichia coli, Pyrococcus horikoshii]
Function: evolution (Fmu/RsmB/RrmB homologues exist not only in bacteria but also in archaea and eukarya and constitute a large orthologous group in the RNA:m5C methyltransferase family. The sequence of the N-terminal domain is negligibly conserved between the bacterial and archaeal subfamilies) [Escherichia coli, Pyrococcus horikoshii]; next to the S-adenosyl-L-methionine-binding site is a positively charged cleft, formed between the N- and C-terminal domains, which is conserved in the archaeal PH0851 homologues and seems to be suitable for binding the RNA substrate [Pyrococcus horikoshii]
Subunits: monomer (two domains and one linker: an N-terminal domain formed by residues 1-145, a C-terminal domain formed by residues 185-448, and an alpha-helical linker formed by residues 146-184) [Pyrococcus horikoshii]; next to the S-adenosyl-L-methionine-binding site is a positively charged cleft, formed between the N- and C-terminal domains, that seems to be suitable for binding the RNA substrate. The N-terminal domains of Pyrococcus horikoshii PH0851 and Escherichia coli Fmu/RsmB/RrmB are both alpha-helical and adopt a similar topology, sequence and structure comparison, overview [Escherichia coli]; next to the S-adenosyl-L-methionine-binding site is a positively charged cleft, formed between the N- and C-terminal domains, which is conserved in the archaeal PH0851 homologues and seems to be suitable for binding the RNA substrate. The N-terminal domains of Pyrococcus horikoshii PH0851 and Escherichia coli Fmu/RsmB/RrmB are both alpha-helical and adopt a similar topology, sequence and structure comparison, overview [Pyrococcus horikoshii]
Crystal structure: purified wild-type and SeMet-labeled PH0851 complexed with S-adenosyl-L-methionine-analogue sinefungin, hanging drop vapour diffusion method, mixing of protein solution, containing 1.7 mg/ml protein in 20 mM Tris-HCl buffer, pH 8.0, 400 mM NaCl, and 1 mM sinefungin, with reservoir solution, containing 80 mM HEPES-Na buffer, pH 7.0, 1.15 M sodium citrate, and 7-15% w/v 1,6-hexanediol, in a 4:1 ratio, 20°C, 1 week, X-ray diffraction structure determination and analysis at 2.55-3.0 A resolution, molecular replacement [Pyrococcus horikoshii]
Names used: Fmu/RsmB/RrmB [Escherichia coli, Pyrococcus horikoshii]; Fmu/RsmB/RrmB rRNA cytosine 5-methyltransferase [Escherichia coli, Pyrococcus horikoshii]; PH0851 [Pyrococcus horikoshii]; RNA:m5C MTase [Escherichia coli, Pyrococcus horikoshii]

Demirci, H.; Larsen, L.H.; Hansen, T.; Rasmussen, A.; Cadambi, A.; Gregory, S.T.; Kirpekar, F.; Jogl, G. Multi-site-specific 16S rRNA methyltransferase RsmF from Thermus thermophilus (2010), RNA, 16, 1584-1596.
Organisms: Thermus thermophilus, Thermus thermophilus HB8 / ATCC 27634 / DSM 579
Protein: gene TTHA0851 or rsmB [Thermus thermophilus, Thermus thermophilus HB8 / ATCC 27634 / DSM 579]
Natural substrates and products: S-adenosyl-L-methionine + cytosine967 in 16S rRNA -> S-adenosyl-L-homocysteine + 5-methylcytosine967 in 16S rRNA [Thermus thermophilus, Thermus thermophilus HB8 / ATCC 27634 / DSM 579]
Substrates and products: substrate recognition mechanism, overview [Thermus thermophilus, Thermus thermophilus HB8 / ATCC 27634 / DSM 579]
Cofactors: S-adenosyl-L-methionine [Thermus thermophilus]
Function: metabolism (two methyltransferases, RsmB and RsmF, are responsible for all four 5-methylcytidine modifications in 16S rRNA of Thermus thermophilus, overview. RsmB produces m5C967, while RsmF methylates C1400, C1404, and C1407 in a 30S subunit substrate, but only C1400 and C1404 when naked 16S rRNA is the substrate) [Thermus thermophilus]
Variants: construction of a null mutant strain in which TTHA0851 is inactivated by homologous recombination and insertion of a heat stable kanamycin-resistance gene [Thermus thermophilus]
Subunits: comparison of Thermus thermophilus RsmB and RsmF protein sequences, secondary and tertiary structure, differences in substrate binding, overview [Thermus thermophilus]
Cloning: gene TTHA0851 [Thermus thermophilus]
Names used: 16S rRNA methyltransferase [Thermus thermophilus]; fmu [Thermus thermophilus]; rsmB [Thermus thermophilus]

Arora, S.; Bhamidimarri, S.P.; Weber, M.H.; Varshney, U. Role of the ribosomal P-site elements of m2G966, m5C967, and the S9 C-terminal tail in maintenance of the reading frame during translational elongation in Escherichia coli (2013), J. Bacteriol., 195, 3524-3530.
Organisms: Escherichia coli, Escherichia coli BW25113
Natural substrates and products: S-adenosyl-L-methionine + cytosine967 in 16S rRNA -> S-adenosyl-L-homocysteine + 5-methylcytosine967 in 16S rRNA [Escherichia coli, Escherichia coli BW25113]
Function: malfunction (deletion of rsmB in a C-terminal S9 tail deletion strain of Escherichia coli causes significantly increased -1 frameshifting at 37°C) [Escherichia coli]
Names used: rsmB [Escherichia coli]

Arora, S.; Bhamidimarri, S.P.; Bhattacharyya, M.; Govindan, A.; Weber, M.H.; Vishveshwara, S.; Varshney, U. Distinctive contributions of the ribosomal P-site elements m2G966, m5C967 and the C-terminal tail of the S9 protein in the fidelity of initiation of translation in Escherichia coli (2013), Nucleic Acids Res., 41, 4963-4975.
Organisms: Escherichia coli
Natural substrates and products: S-adenosyl-L-methionine + cytosine967 in 16S rRNA -> S-adenosyl-L-homocysteine + 5-methylcytosine967 in 16S rRNA
Function: malfunction (enzyme deficiency does not impact initiation from most codons)
Names used: rsmB

Prokhorova, I.V.; Osterman, I.A.; Burakovsky, D.E.; Serebryakova, M.V.; Galyamina, M.A.; Pobeguts, O.V.; Altukhov, I.; Kovalchuk, S.; Alexeev, D.G.; Govorun, V.M.; Bogdanov, A.A.; Sergiev, P.V.; Dontsova, O.A. Modified nucleotides m2G966/m5C967 of Escherichia coli 16S rRNA are required for attenuation of tryptophan operon (2013), Sci. Rep., 3, 3236.
Organisms: Escherichia coli, Escherichia coli BW25113
Natural substrates and products: S-adenosyl-L-methionine + cytosine967 in 16S rRNA -> S-adenosyl-L-homocysteine + 5-methylcytosine967 in 16S rRNA [Escherichia coli, Escherichia coli BW25113]
Names used: rsmB [Escherichia coli]